# N4-Aminopropylspermidine
KEGG compound C21009

## Properties
* Formula: C10H26N4
* Exact mass: 202.2157
* Mol weight: 202.34

## Reactions
* S-Adenosylmethioninamine + Spermidine <=> 5'-Methylthioadenosine + N4-Aminopropylspermidine (R11159, EC 2.5.1.128)
* S-Adenosylmethioninamine + N4-Aminopropylspermidine <=> 5'-Methylthioadenosine + N4-Bis(aminopropyl)spermidine (R11160, EC 2.5.1.128)

## Cross-references
* PubChem: 254741467
* PDB-CCD: N4P[PDBj]
